Ortholog: pertussis toxin subunit 3
KEGG ortholog K11025
Symbol: ptxC

[Pathways]
Pertussis (map05133)

[Modules]
Pertussis pathogenicity signature, pertussis toxin (M00574)

[Functional classification]
KEGG Orthology (KO) > Brite Hierarchies > Protein families: signaling and cellular processes > Transporters
KEGG Orthology (KO) > Brite Hierarchies > Protein families: signaling and cellular processes > Bacterial toxins
Transporters > Other transporters > Pores ion channels
Bacterial toxins > Type III toxins: Intracellular toxins > ADP-ribosyltransferase > Pertussis toxin (PT)

[Cross-references]
TC: 1.C.72.1

[References]
Shrivastava R and Miller JF. Virulence factor secretion and translocation by Bordetella species. Curr Opin Microbiol 12:88-93 (2009) doi:10.1016/j.mib.2009.01.001
de Gouw D et al. Differentially expressed genes in Bordetella pertussis strains belonging to a lineage which recently spread globally. PLoS One 9:e84523 (2014) doi:10.1371/journal.pone.0084523
